Caption: Mechanistic effects attenuate stem cell osteogenic differentiation via the nAchR signalling pathway. Under stress, TNF-α and IL-1β increase phosphorylated GSK-3β in stem cells, which then promotes the expression of α7 nAChR. nAChR is activated by the ligand Ach, which in turn upregulates RANKL and downregulates genes related to osteogenic differentiation
Paper: How the mechanical microenvironment of stem cell growth affects their differentiation: a review. Xiaofang Zhang, et al. Stem Cell Res Ther. 2022;13:415. PMC9375355, F2
Pathway figure: How the mechanical microenvironment of stem cell growth affects their differentiation: a review
